Candidate Homo sapiens genes, from OCR of the figure and alias matching: CYP11A1, STAR, SULT2A1, CYP17A1, HSD3B2, AKR1C3, SRD5A2, CYP21A2, CYP11B1

Caption: Genetic defects in 21-hydroxylase result in accumulation of 17α-hydroxyprogesterone, which is diverted towards androgens, including: androstenedione, testosterone, and 11-oxygenated androgens (11OHA4 and 11OHT); the latter two are oxidized to 11KA4 and 11KT, respectively, in the kidneys and other tissues.Abbreviations: StAR: steroidogenic acute regulatory protein; CYP11A1, cholesterol side-chain cleavage; HSD3β2, 3β-hydroxysteroid dehydrogenase type 2; CYP17A1, 17α-hydroxylase/17,20-lyase; CYB5A, cytochrome b5 type A; CYP11B1, 11β-hydroxylase; AKR1C3, 17β-hydroxysteroid dehydrogenase type 5; HSD11B2, 11β-hydroxysteroid dehydrogenase, type 2; SULT2A1, sulfotransferase 2A1; SRD5A2, steroid 5α-reductase type 2; DHEA: dehydroepiandrosterone; DHEAS: dehydroepiandrosterone sulfate; 11OHA4: 11β-hydroxyandrostenedione; 11OHT: 11β-hydroxytestosterone; 11KA4: 11-ketoandrostenedione; 11KT: 11-ketotestosterone;.
Paper: Non-Classic Congenital Adrenal Hyperplasia: What Do Endocrinologists Need to Know?. Smita Jha, et al. Endocrinol Metab Clin North Am. ;50(1):151-165. PMC7863575, F1
Pathway figure: Steroidogenic pathway
